Carnitine metabolism in Saccharomyces cerevisiae S288C
Subsystem of yeast-GEM, a genome-scale metabolic model of Saccharomyces cerevisiae S288C, version 9.1.1. It holds 3 reactions and 3 genes.

reaction | equation | compartment | EC | gene rule | PMID
r_0252: carnitine O-acetyltransferase | (R)-carnitine + acetyl-CoA -> CoA + O-acetylcarnitine | cytoplasm | 2.3.1.7 | YAT1 [YAR035W] or YAT2 [YER024W] | 11329169 Closed in the default model.
r_0253: carnitine O-acetyltransferase | (R)-carnitine + acetyl-CoA -> CoA + O-acetylcarnitine | peroxisome | 2.3.1.7 | CAT2 [YML042W] | -
r_0254: carnitine O-acetyltransferase | CoA + O-acetylcarnitine -> (R)-carnitine + acetyl-CoA | mitochondrion | 2.3.1.7 | CAT2 [YML042W] | -

Genes: YAT1, YAT2, CAT2